One subsystem of Curated model of A. baumannii ATCC 19606 (BioModels MODEL2406250008), a genome-scale metabolic model of Acinetobacter baumannii ATCC 19606 = CIP 70.34 = JCM 6841: 5 reactions and 6 genes.

1. ATP:L-selenomethione S-adenosyltransferase, EC 2.5.1.6
   ATP + H2O + L-Selenomethionine => Orthophosphate + Diphosphate + Se-Adenosylselenomethionine  (cytoplasm)
   Genes: PROKKA_03139

2. (5-L-glutamyl)-peptide:Se-Methylselenocysteine 5-glutamyltransferase, EC 2.3.2.2
   (5-L-Glutamyl)-peptide + Se-Methyl-L-selenocysteine => Peptide + gamma-Glutamyl-Se-methylselenocysteine  (cytoplasm)
   Genes: PROKKA_00137

3. Se-Adenosylselenohomocysteine hydrolase, EC 3.3.1.1
   Se-Adenosyl-L-selenohomocysteine + H2O <=> Adenosine + Selenohomocysteine  (cytoplasm)
   Genes: PROKKA_02215

4. O3-Acetyl-L-serine acetate-lyase (adding hydrogen sulfide), EC 2.5.1.47
   O-Acetyl-L-serine + Hydrogen selenide => L-Selenocysteine + Acetate  (cytoplasm)
   Genes: PROKKA_00566 or PROKKA_00932

5. cysteine desulfurase 1 OR selenocysteine lyase, EC 4.4.1.16
   L-Selenocysteine + FADH2 <=> Hydrogen selenide + L-Alanine + FAD  (cytoplasm)
   Genes: PROKKA_03271

Subsystem: Selenoamino acid metabolism